Pathway figure: Proposed mechanisms of TIE inhibition of LPS plus IFNG induced inflammation in RAW264.7 cells
Paper: Anti-Inflammatory Effect of 1,3,5,7-Tetrahydroxy-8-isoprenylxanthone Isolated from Twigs of Garcinia esculenta on Stimulated Macrophage. Dan-Dan Zhang, et al. Mediators Inflamm. 2015;2015:350564. PMC4619971, F6

Caption: Proposed mechanisms of TIE inhibition of LPS plus IFNγ induced inflammation in RAW264.7 cells. TIE inactivates MAPK and NF-κB signaling pathways in addition to inhibiting expression of miR155, which may result from TIE downregulation of iNOS, COX-2, and IL-6 expression and their production. Arrows indicate the main inflammatory pathway activated by LPS stimulation. The prohibition signs indicate the inhibitory effects of TIE.
